Pentose phosphate pathway in Frankia alni (strain DSM 45986 / CECT 9034 / ACN14a)

Class: Carbohydrate degradation

Sub-pathway: D-glyceraldehyde 3-phosphate and beta-D-fructose 6-phosphate from D-ribose 5-phosphate and D-xylulose 5-phosphate (non-oxidative stage)
Step 2 of 3: Transaldolase, gene tal (FRAAL4574), UniProt Q0RH18, EC 2.2.1.2
  D-sedoheptulose 7-phosphate + D-glyceraldehyde 3-phosphate = D-erythrose 4-phosphate + beta-D-fructose 6-phosphate [RHEA:17053]
  Location: Cytoplasm
  Evidence for the pathway: by sequence model
